One subsystem of OptFlux repository model iVW583, a genome-scale metabolic model of an organism that the file does not name: 10 reactions and 7 genes.

reaction | equation | compartment | EC | gene rule | PMID
dihydrofolate reductase | NADP + THF ⇌ DHF + NADPH | cytoplasm | 1.5.1.3 | Contig435.orf2 | -
dihydrofolate reductase | DHF + NADP ⇌ FOLATE + NADPH | cytoplasm | 1.5.1.3 | Contig435.orf2 | -
GTP cyclohydrolase I | GTP → AHTD + FOR | cytoplasm | 3.5.4.16 | Contig739.orf2 | -
GTP cyclohydrolase I | GTP → AHTD + FOR | cytoplasm | 3.5.4.16 | Contig2115.orf6 | -
dihydroneopterin aldolase | DHP → AHHMP + GLAL | cytoplasm | 4.1.2.25 | Contig2115.orf4 | -
dihydropteroate synthase | AHHMP + PABA → DHPT | cytoplasm | 2.5.1.15 | Contig1353.orf2 | -
dihydropteroate synthase | AHHMP + PABA → DHPT | cytoplasm | 2.5.1.15 | Contig2115.orf5 | -
2-amino-4-hydroxy-6-hydroxymethyldihydropteridine diphosphokinase | AHHMP + ATP → AHHMD + AMP | cytoplasm | 2.7.6.3 | Contig2115.orf3 | -
dihydropteroate synthase | AHHMD + PABA → DHPT + PPI | cytoplasm | 2.5.1.15 | Contig1353.orf2 | -
dihydropteroate synthase | AHHMD + PABA → DHPT + PPI | cytoplasm | 2.5.1.15 | Contig2115.orf5 | -

Genes: Contig435.orf2, Contig1353.orf2, Contig2115.orf5, Contig2115.orf3, Contig739.orf2, Contig2115.orf6, Contig2115.orf4

Subsystem: Folate biosynthesis